RHEA:56488: oleanolate + reduced [NADPH--hemoprotein reductase] + O2 = hederagenin + oxidized [NADPH--hemoprotein reductase] + H2O + H(+)

Participants:
- oleanolate: CHEBI:82828; formula C30H47O3, charge -1; SMILES CC1(C)CC[C@]2(C(=O)[O-])CC[C@]3(C)C(=CC[C@@H]4[C@@]5(C)CC[C@H](O)C(C)(C)[C@@H]5CC[C@]43C)[C@@H]2C1
- reduced [NADPH--hemoprotein reductase]: GENERIC:11964; reactive part FMNH2 (CHEBI:57618)
- O2 [dioxygen]: CHEBI:15379; formula O2, charge 0; SMILES O=O
- hederagenin [hederagenin(1−)]: CHEBI:140466; formula C30H47O4, charge -1; SMILES CC1(C)CC[C@]2(C(=O)[O-])CC[C@]3(C)C(=CC[C@@H]4[C@@]5(C)CC[C@H](O)[C@@](C)(CO)[C@@H]5CC[C@]43C)[C@@H]2C1
- oxidized [NADPH--hemoprotein reductase]: GENERIC:11965; reactive part FMN (CHEBI:58210)
- H2O [water]: CHEBI:15377; formula H2O, charge 0; SMILES O
- H(+) [hydron]: CHEBI:15378; formula H, charge 1; SMILES [H+]
Reaction SMILES (left to right): [H][C@]12CC=C3[C@]4([H])CC(C)(C)CC[C@]4(C(=O)[O-])CC[C@@]3(C)[C@]1(C)CC[C@@]1([H])C(C)(C)[C@@H](O)CC[C@]21C.CC1=C(C)C=C2C(=C1)NC1=C(NC(=O)NC1=O)N2C[C@H](O)[C@H](O)[C@H](O)COP(=O)([O-])[O-].O=O>>[H][C@]12CC=C3[C@]4([H])CC(C)(C)CC[C@]4(C(=O)[O-])CC[C@@]3(C)[C@]1(C)CC[C@]1([H])[C@]2(C)CC[C@H](O)[C@@]1(C)CO.CC1=C(C)C=C2C(=C1)/N=C1/C(=O)[N-]C(=O)N=C1N2C[C@H](O)[C@H](O)[C@H](O)COP(=O)([O-])[O-].[H]O[H].[H+]
Status: approved, chemically balanced.
Comment: RHEA:56488 part of RHEA:56484

Enzymes curated in Swiss-Prot (2 proteins, 2 organisms):
- Barbarea vulgaris (Yellow rocket) (Erysimum barbarea): CYP72A552, Cytochrome P450 72A552 (A0A481NR20; physiological direction left-to-right; experimental; PMID:30661245)
- Kalopanax septemlobus (Castor aralia) (Acanthopanax septemlobus): CYP72A397, Cytochrome P450 72A397 (A0A0S2IHL2; physiological direction left-to-right; experimental; PMID:29186583)

Literature: PMID:23378447
